Color Blindness, Inherited
Organism: Homo sapiens
Source: DisGeNet, disease

Members (3):
- ATF6, GNAT2, PDE6H